Reaction: primary alcohol (CHEBI:15734) + NADP(3-) (CHEBI:58349) => hydron (CHEBI:15378) + aldehyde (CHEBI:17478) + NADPH(4-) (CHEBI:57783)

Mechanism proposal 1 (rating 3 of 3): The pro-R hydrogen of NAD(P)H is transferred to the re face of the carbonyl group of the substrate. The forming alcohol group is protonated by Tyr 48, which acts as a general acid. The Tyr 48 anion is stabilised electrostatically by Lys 77. Lys 77 is stabilised by Asp 43.
Step 1. NAD(P)H eliminated a hydride from the pro-R hydrogen to the pseudo re-side of the ketone. Re- and si-side are denoted according to the relative steric requirements of the carbonyl group substituents where the H represents a small group and R1 the large group. The ketone then abstracts a proton from the tyrosine.
Step 2. In an inferred return step, water donates a proton to the active site tyrosine.
Chemical components: inferred reaction step, overall product formed, native state of enzyme regenerated, hydride transfer, overall reactant used, proton transfer
References: (PMID:10584067); (PMID:8117659); (PMID:1621098); (PMID:18300247); (PMID:15272156); (PMID:14718658); (PMID:7552731); (PMID:15299353); (PMID:9618487); (PMID:8192670); (PMID:9307009); (PMID:25131535); (PMID:18276838); (PMID:15799715); (PMID:19342796); (PMID:16107153); (PMID:15109252); doi:10.1021/bk-2003-0865.ch002; (PMID:19026644); (PMID:15769597)

Catalytic residues:
- Tyr49 (His48 in PDB 2acu chain A, CATH 3.20.20.100): proton acceptor, proton donor
- His111 (His110 in PDB 2acu chain A, CATH 3.20.20.100): electrostatic stabiliser
- Asp44 (Asp43 in PDB 2acu chain A, CATH 3.20.20.100): electrostatic stabiliser
- Lys78 (Lys77 in PDB 2acu chain A, CATH 3.20.20.100): electrostatic stabiliser, modifies pKa

The enzyme is aldehyde reductase (EC 1.1.1.2), M-CSA entry 725. Reference protein: AKR1B1 (P15121) of Homo sapiens (Human).
This entry represents the aldo-keto reductase family which includes a number of related monomeric NAD(P)H-dependent oxidoreductases, such as aldehyde reductase, aldose reductase, prostaglandin F synthase, xylose reductase, rho crystallin, etc. [PMID:2498333]. Aldehyde Reductase, sourced from Homo sapiens, catalyses the NADPH-dependent reduction of a wide range of carbonyl compounds such as sugars, aldehyde metabolites, corticosteroid hormones and xenobiotic aldehydes. Interest in this enzyme stems from it's ability to reduce glucose and galactose, causing diabetic and galactosemic complications affecting the lens, retina, nerves and kidneys.
